propanoate(out) + 2 Na(+)(out) = propanoate(in) + 2 Na(+)(in)
Rhea reaction RHEA:72939

Participants:
- propanoate [propionate] (outside): CHEBI:17272; formula C3H5O2, charge -1; SMILES CCC(=O)[O-]
- 2 x Na(+) [sodium(1+)] (outside): CHEBI:29101; formula Na, charge 1; SMILES [Na+]
- propanoate [propionate] (inside): CHEBI:17272; formula C3H5O2, charge -1; SMILES CCC(=O)[O-]
- 2 x Na(+) [sodium(1+)] (inside): CHEBI:29101; formula Na, charge 1; SMILES [Na+]
Reaction SMILES (left to right): CCC(=O)[O-].[Na+].[Na+]>>CCC(=O)[O-].[Na+].[Na+]
Status: approved, transport across a membrane, chemically balanced.

Enzymes curated in Swiss-Prot (5 proteins, 5 organisms):
- Homo sapiens (Human): SLC5A8, Sodium-coupled monocarboxylate transporter 1 (Q8N695; experimental; PMID:14966140, PMID:15090606, PMID:16729224, PMID:17526579, PMID:38650461)
- Mus musculus (Mouse): Slc5a8, Sodium-coupled monocarboxylate transporter 1 (Q8BYF6; experimental; PMID:15322102)
- Danio rerio (Zebrafish) (Brachydanio rerio): slc5a8, Sodium-coupled monocarboxylate transporter 1 (Q3ZMH1; by similarity)
- Xenopus laevis (African clawed frog): slc5a8, Sodium-coupled monocarboxylate transporter 1 (Q7SYH5; by similarity)
- Xenopus tropicalis (Western clawed frog) (Silurana tropicalis): slc5a8, Sodium-coupled monocarboxylate transporter 1 (Q5BL81; by similarity)

Literature: PMID:14966140, PMID:15322102, PMID:17255103, PMID:17526579
